EC 3.4.21.68: t-Plasminogen activator (BRENDA) (part 2 of 8)
Reaction: Specific cleavage of Arg-/-Val bond in plasminogen to form plasmin
Substrates and products in Homo sapiens: methylsulfonyl-D-Phe-Gly-Arg-p-nitroanilide + H2O -> methylsulfonyl-D-Phe-Gly-Arg + p-nitroaniline [Renatus 1997]; pGlu-Gly-Arg-4-nitroanilide + H2O -> pGlu-Gly-Arg + 4-nitroaniline [Renatus 1997]; Phe-Gly-Arg-p-nitroanilide + H2O -> Phe-Gly-Arg + p-nitroaniline [Renatus 1997]; tert-butyloxycarbonyl-Gly-Gly-Arg-p-nitroanilide + H2O -> tert-butyloxycarbonyl-Gly-Gly-Arg + p-nitroaniline [Renatus 1997]; [SNase]-PFGRSA + H2O -> [SNase]-PFGR + [SNase]-Ser-Ala (staphylococcal nuclease with substitutions for amino acids 44-51) [Coombs 1998]; [SNase]-PFGRSAG + H2O -> [SNase]-PFGR + [SNase]-Ser-Ala-Gly (staphylococcal nuclease with substitutions for amino acids 44-51) [Coombs 1998]; [SNase]-PGPFGRSAG + H2O -> [SNase]-PGPFGR + [SNase]-Ser-Ala-Gly (staphylococcal nuclease with substitutions for amino acids 44-51) [Coombs 1998]; [SNase]-PGPFGRSAGG + H2O -> [SNase]-PGPFGR + [SNase]-Ser-Ala-Gly-Gly (staphylococcal nuclease with substitutions for amino acids 44-51) [Coombs 1998]; [SNase]-PGSGRSAG + H2O -> [SNase]-PGSGR + [SNase]-Ser-Ala-Gly (staphylococcal nuclease with substitutions for amino acids 44-51) [Coombs 1998]; [SNase]-PHYGRSGG + H2O -> [SNase]-PHYGR + [SNase]-Ser-Gly-Gly (staphylococcal nuclease with substitutions for amino acids 44-51) [Coombs 1998]; [SNase]-PPFGRSAG + H2O -> [SNase]-PPFGR + [SNase]-Ser-Ala-Gly (staphylococcal nuclease with substitutions for amino acids 44-51) [Coombs 1998]; [SNase]-PQRGRSAG + H2O -> [SNase]-PQRGR + [SNase]-Ser-Ala-Gly (staphylococcal nuclease with substitutions for amino acids 44-51) [Coombs 1998]; Val-Leu-Lys-p-nitroanilide + H2O -> p-nitroaniline + ? (i.e. S-2251) [Sinniger 1999]; plasminogen + H2O -> plasmin + ? (37°C, pH 7.6) [Shim 2005]; plasminogen + H2O -> plasmin + ? (pH 7.4, 37°C) [Diaz 2004]; plasminogen + H2O -> plasmin + ? (37°C, pH 8.0) [Ohnishi 2004]; D-Val-L-Leu-L-Lys-p-nitroanilide + H2O -> D-Val-L-Leu-L-Lys + p-nitroaniline [Wu 2007]; D-Glu-Phe-Lys-p-nitroanilide + H2O -> D-Glu-Phe-Lys + p-nitroaniline [Liu 2006]; D-Ile-Pro-Arg-p-nitroanilide + H2O -> D-Ile-Pro-Arg + p-nitroaniline [Thelwell 2007]; D-Val-Leu-Lys-p-nitroanilide + H2O -> D-Val-Leu-Lys + p-nitroaniline [Thelwell 2007]; methylsulfonyl-D-Phe-Gly-Arg-7-amido-4-methylcoumarin + H2O -> methylsulfonyl-D-Phe-Gly-Arg + 7-amino-4-methylcoumarin [Cacquevel 2007]; D-Val-Leu-Lys-7-amido-4-methylcoumarin + H2O -> ? [Bu 2009]; Glu-plasminogen + H2O -> plasmin + ? [Bu 2009, Suzuki 2009]; glutaryl-Gly-7-Arg-amido-4-methylcoumarin + H2O -> ? [Bu 2009]
Substrates and products in Homo sapiens: addition of human recombinant tPA after ischemia, in a mouse model of transient 30-min-suture middle cerebral artery occlusion, enhances ischemic damage both in vitro and in vivo, but XG-102 is able to induce a significant neuroprotection. Addition of recombinant tPA after oxygen and glucose deprivation enhances neuronal death in CA1 [Wiegler 2008]; MMP-9 + H2O -> ? (tPA directly or by activation of MMP-9, can have beneficial effects on recovery after stroke by promoting neurovascular repair through vascular endothelial growth factor) [Adibhatla 2008]; tPA facilitates Ca2+ influx via NMDA receptors and dopaminergic transmission via D1 receptors and long-term potentiation in the hippocampus. tPA promotes degradation of the extracellular matrix, which is important for synaptic remodeling and formation of new axonal varicosities [Adibhatla 2008]; tPA is a survival factor that prevents renal interstitial fibroblasts (cell line NRK-49F) and myofibroblasts from apoptosis induced by staurosporine and oxidative stress through an LRP-1-, Erk1/2-, p90RSK-, and Bad-dependent mechanism. Antiapoptotic effect of tPA is independent of its protease activity [Hu 2008]; plasminogen + H2O -> plasmin + ? (the tPA plasminogen proteolytic cascade is involved in the cleavage of probrain-derived neurotrophic factor to brain-derived neurotrophic factor, by which the direction of brain-derived neurotrophic factor action is controlled. Brain-derived neurotrophic factor is important for the pathogenesis of major depressive disorder) [Hou 2009]; plasminogen + H2O -> plasmin + ? (patients suffering intracranial hemorrhage or cerebral infarction after receiving 100 mg t-PA for acute myocardial infarction) [Marder 2008]; methylsulfonyl-D-cyclohexylglycyl-Arg-7-amido-4-methylcoumarin + H2O -> methylsulfonyl-D-cyclohexylglycyl-Arg + 7-amino-4-methylcoumarin (chromogenic substrate) [David 2010]; assay on fibrinolytic activity [Luo 2011, Kang 2011]; D-Ile-Pro-Arg-4-nitroanilide + H2O -> D-Ile-Pro-Arg + 4-nitroaniline [Venkatraj 2012]; plasmin + H2O -> ? [Venkatraj 2012]; pyro-Glu-Pro-Arg-4-nitroanilide + H2O -> pyro-Glu-Pro-Arg + 4-nitroaniline [Venkatraj 2012]; thrombin + H2O -> ? [Venkatraj 2012]; methylsulfonyl-D-cyclohexyltyrosyl-glycyl-arginine-p-nitroanilide + H2O -> methylsulfonyl-D-cyclohexyltyrosyl-glycyl-arginine + p-nitroaniline (a chromogenic substrate) [Ng 2012]; N-methyl-D-aspartate receptor + H2O -> ? (usage of total rat brain lysates or MBP-ATD2B fusion proteins, the recombinant human enzyme shows cleavage of the ATD sequence in the NR2B subunit N-terminus of N-methyl-D-aspartate (NMDA) receptor. Enzyme-mediated degradation of NR2B is plasmin-independent. The enzyme cleaves the MBP-ATD2B fusion protein; product: an Arg27-Arg67-truncated NR2B-containing NMDA receptor might be formed) [Ng 2012]
Substrates and products in Homo sapiens: acetyl-FTAR-4-nitroanilide + H2O -> acetyl-FTAR + 4-nitroaniline [Li 2019]; acetyl-FYAR-4-nitroanilide + H2O -> acetyl-FYAR + 4-nitroaniline [Li 2019]; acetyl-GTAR-4-nitroanilide + H2O -> acetyl-GTAR + 4-nitroaniline [Li 2019]; acetyl-GTGR-4-nitroanilide + H2O -> acetyl-GTGR + 4-nitroaniline [Li 2019]; acetyl-QYAR-4-nitroanilide + H2O -> acetyl-QYAR + 4-nitroaniline [Li 2019]; benzyl-TAR-4-nitroanilide + H2O -> benzyl-TAR + 4-nitroaniline [Li 2019]; substrate specificity of enzyme tissue-type plasminogen activator, comparison with urokinase-type plasminogen activator, EC 3.4.21.73. The urokinase-type plasminogen activator shows much higher activity towards the peptide substrates; products: (not stated) [Li 2019]; Z-Pyr-Gly-Arg-7-amido-4-methylcoumarin + H2O -> Z-Pyr-Gly-Arg + 7-amino-4-methylcoumarin [Li 2019]; measurement of the remaining activity of immobilized enzyme tPA by two different assays: the S-2288TM assay, which measures the amidolytic activity towards chromogenic substrate, and the fibrinolytic activity assay in fibrin-containing agarose gels [Heid 2017]
Cofactors in Homo sapiens: native and recombinant beta2-glycoprotein I or its domain V stimulate tPA-dependent plasminogen activation in a concentration-dependent manner. Beta2-glycoprotein I binds tPA with high affinity (Kd =20 nmol), stimulates tPA amidolytic activity, and causes an overall 20fold increase in the catalytic efficiency (kcat/Km) of tPA-mediated conversion of Glu-plasminogen to plasmin [Bu 2009]
Activators (+) in Homo sapiens: Fibrin (enhances activity) [Loskutoff 1988, Gerard 1989, Saksela 1985, Liu 1993, Madison 1995]; Fibrin (fibrin-binding induces an activated state of the intact one-chain form) [Petersen 1988]; Polymerized fibrin (enhances amidolytic activity of both one-chain tPA forms but not of two-chain tPA) [Petersen 1988]; Fibrin [Margossian 1993]; Fibrin (or fibrin derivatives) [Liu 1993]; fibrinogen (activation induced by) [Johnsen 1998]; Fibrin (activity of wild-type t-PA is stimulated by) [Ke 1997]; melanotransferrin [Rolland 2006]; cyanogen bromide-treated fibrinogen (CNBr-Fbg) (CNBr-Fbg (50 microgram/ml) give a 10-fold enhancement of activation, and addition of 2.86 microg/ml oversulfated chondroitin-6-sulfate or oversulfated fucoidan amplified this to 15-fold. A 25-fold to 35-fold enhancement of activation of glutamic plasminogen by tPA is obtained when 2.86 microgram/ml oversulfated compounds are combined with 16.2 mmol/l lysine and 50 microgram/ml CNBr-Fbg) [Liu 2006]; L-lysine (addition of 16.2 mmol/l L-lysine give 3fold to 4fold enhancement of activation, which is further enhanced to 5fold to 6fold by addition of 2.86 microgram/ml oversulfated chondroitin-6-sulfate or oversulfated fucoidan) [Liu 2006]; oversulfated chondroitin-6-sulfate (addition of 28.6 microgram/ml gives 2-fold to 4-fold increase in the rate of enhancement of activation of glutamic plasminogen by tPA using 0.05 mol/l Tris buffer (pH 7.35) containing NaCl (0.9%)) [Liu 2006]; oversulfated fucoidan (addition of 28.6 microgram/ml gives 2-fold to 4-fold increase in the rate of enhancement of activation of glutamic plasminogen by tPA using 0.05 mol/l Tris buffer (pH 7.35) containing NaCl (0.9%)) [Liu 2006]; neither human albumin nor control human IgG affect tPA-dependent plasminogen activation [Bu 2009]; plasminogen activator inhibitor-1 (dose-dependently facilitates the dissociation of membrane-retained tPA and increases the amounts of tPA-plasminogen activator inhibitor-1 high-molecular-weight complexes in the medium) [Suzuki 2009]; epinephrine (intrabrachial infusion of epinephrine (0.1 to 0.3 microg/100 ml per minute) induces greater t-PA release in normotensive subjects as compared with essential hypertensive patients) [Giannarelli 2008]; isoproterenol (intrabrachial isoproterenol (0.03 mcirog/100 ml per minute) induces a significant increase in t-PA release, an effect blunted by NG-monomethyl-L-arginine) [Giannarelli 2008]; adrenergic-induced t-PA release is mediated by beta-adrenoreceptors via a mechanism involving the NO pathway. No significant difference in net t-PA release after ouabain infusion. No significant increase in t-PA release during sodium nitroprusside infusion [Giannarelli 2008]
Activators (+) in Homo sapiens: bradykinin (endothelium-dependent vasodilator that stimulates the release of t-PA. Causes a dose-dependent increase in plasma t-PA antigen and activity concentrations in the infused arm of both pregnant and non-pregnant women. The increase in t-PA activity is greater in the nonpregnant women. Bradykinin increases the net release of t-PA antigen and activity in both pregnant women and non-pregnant women. Both net release of active t-PA and plasma t-PA/plasminogen activator inhibitor type 1 ratios are markedly reduced in pregnant women) [Robb 2009]; nitroprusside, which is an endothelium-independent vasodilator, does not stimulate release of t-PA [Robb 2009]; statins (can induce tPA and inhibits plasminogen activator inhibitor-1) [Hou 2009]; adenosine (potentiates mast cell tPA activity and tPA gene expression, abolished in the presence of adenosine deaminase) [Sereda 2011]; Fibrin (activates the wild-type enzyme, and also the chimeric mutant enzyme, the latter to an extremely higher degree, overview) [Kazemali 2014]; enzyme-mediated degradation of NR2B is plasmin-independent [Ng 2012]
Inhibitors (-) in Homo sapiens: Cell/platelet-type plasminogen activator inhibitor (from bovine aortic endothelial) [Loskutoff 1988]; Placental-type plasminogen activator inhibitor [Loskutoff 1988]; Protease nexin-like plasminogen activator inhibitor [Loskutoff 1988]; Human plasminogen activator inhibitors [Saksela 1988, Gerard 1989]; Fast-acting plasminogen activator inhibitor in plasma [Verheijen 1988]; alpha-1-Proteinase inhibitor [Saksela 1985]; alpha-2-Antiplasmin [Saksela 1985]; alpha-2-Macroglobulin [Saksela 1985]; C1-inhibitor [Saksela 1985]; plasminogen (substrate inhibition, at low concentrations of t-PA and D-dimer of fibrin containing the D-domain of fibrin in the presence of physiological concentrations of plasminogen) [Liu 1993]; Myxoma virus serine proteinase inhibitor [Lomas 1993]; Human plasminogen activator inhibitors (and PAI-1 mutant containing substitutions at the P1 and P1' positions; PAI-1) [Sherman 1995]; 1,5-dansyl-L-glutamylglycyl-L-arginine chloromethyl ketone [Hu 1994]; 2,5-Bis(4-amidinobenzylidene)cyclopentanone [Hu 1996]; 2,6-Bis(4-amidinobenzylidene)cyclohexanone [Hu 1996]; 2,7-Bis(4-amidinobenzylidene)cycloheptanone [Hu 1996]; 2,8-Bis(4-amidinobenzylidene)cyclooctanone [Hu 1996]; benzamidine [Hu 1996]; Human plasminogen activator inhibitors (PAI-1; PAI-1 may occur in three interconvertible conformations: latent, inhibitor and substrate) [Declerck 1992]; Human plasminogen activator inhibitors (inhibits the fibrin binding of both the single chain and two chain forms of tPA; PAI-1) [Kaneko 1992]; Cd2+ (inhibition of amidolytic activity) [Itagaki 1991]; Co2+ (inhibition of amidolytic activity) [Itagaki 1991]; Cu2+ (inhibition of amidolytic activity) [Itagaki 1991]; DFP [Itagaki 1991]; Gabexate [Itagaki 1991]; Hg2+ (inhibition of amidolytic activity) [Itagaki 1991]; leupeptin [Itagaki 1991]; mesilate [Itagaki 1991]; Ni2+ (inhibition of amidolytic activity) [Itagaki 1991]; p-aminobenzamidine [Itagaki 1991]; Zn2+ (inhibition of amidolytic activity) [Itagaki 1991]; Human plasminogen activator inhibitors (PAI-1; purification and characterization of recombinant rabbit plasminogen activator inhibitor-1 expressed in Saccharomyces cerevisiae) [Hofmann 1992]; serpin plasminogen activator inhibitor (PAI)-1 (primary physiological inhibitor) [Bode 1997]; alpha2-antiplasmin [Rolland 2006]; plasminogen activator inhibitor 1 (physiological inhibitor) [Diaz 2004]; N-((2-(iodoacetoxy)ethyl)-N-methyl)amino-7-nitrobenz-2-oxa-3-diazole (P9 plasminogen activator inhibitor-1) [Komissarov 2004]
Inhibitors (-) in Homo sapiens: Aprotinin [Ohnishi 2004]; plasminogen activator inhibitor-1 (PAI-1) (sctPA is more susceptible to PAI-1 in buffer solution and in the presence of fibrinogen. In the presence of fibrin there is no difference between single-chain enzyme tPA (sctPA) and two chain tPA (tctPA)) [Thelwell 2007]; plasminogen activator inhibitor type 1 (PAI-1) [Cacquevel 2007]; stimulation of tPA-mediated plasminogen activity by beta2-glycoprotein I is inhibited by monoclonal anti-beta2GPI antibodies as well as by anti-beta2GPI antibodies from patients with antiphospholipid syndrome. Binding to beta2-glycoprotein I is competitively inhibited by fluid-phase tPA [Bu 2009]; NaCl (high concentrations inhibit the binding of beta2-glycoprotein I to tPA) [Bu 2009]; neuroserpin (endogenous inhibitor, regulating tPA activity) [Adibhatla 2008]; plasminogen activator inhibitor-I (rapidly inactivates the catalytic activity of tPA in the blood stream) [Adibhatla 2008]; inhibition of NO synthase with NG-monomethyl-L-arginine (100 microg/100 ml per minute) infusion blunts epinephrine-induced t-PA release in normotensive subjects but not in essential hypertensive patients. In normotensive subjects, t-PA release by epinephrine is not affected by phentolamine coinfusion [Giannarelli 2008]; propanolol (in normotensive subjects, t-PA release by epinephrine is abolished in the presence of propanolol (10 microg/100 ml per minute). In essential hypertensive patients, the response to isoproterenol is impaired as compared with normotensive subjects and is unaffected by NG-monomethyl-L-arginine coinfusion) [Giannarelli 2008]; plasminogen activator inhibitor type 1 (pregnant women have higher plasma plasminogen activator inhibitor type 1 antigen concentrations that result in lower basal t-PA/plasminogen activator inhibitor type 1 ratios and plasma t-PA activity concentrations) [Robb 2009]; plasminogen activator inhibitor-1 (is the major inhibitor of tPA-plasminogen signaling. Evidence for an association between plasminogen activator inhibitor-1 and cardiovascular disease pathogenesis) [Hou 2009]; xenon (intraischemic xenon dose-dependently inhibits tissue-type plasminogen activator-induced thrombolysis and subsequent reduction of ischemic brain damage, postischemic xenon virtually suppresses ischemic brain damage and tissue-type plasminogen activator-induced brain hemorrhages and disruption of the blood-brain barrier, therefore xenon should not be administered before or together with a tissue-type plasminogen activator therapy) [David 2010]
Inhibitors (-) in Homo sapiens: plasminogen activator inhibitor type 1 (an important inhibitor of plasminogen activators) [Woernle 2009]; plasminogen activator inhibitor-1 (astrocyte-derived) [Luo 2011]; plasminogen activator inhibitor (PAI-1) [Kang 2011]; 2-([6-[(3'-carbamimidoylbiphenyl-3-yl)oxy]-3,5-difluoro-4-methylpyridin-2-yl]oxy)-4-(dimethylamino)benzoic acid [Venkatraj 2012]; 2-[(6-[[3'-(aminomethyl)biphenyl-3-yl]oxy]-3,5-difluoropyridin-2-yl)oxy]-4-methylbenzoic acid [Venkatraj 2012]; 2-[(6-[[5-amino-3'-(aminomethyl)biphenyl-3-yl]oxy]-3,5-difluoropyridin-2-yl)oxy]-4-methylbenzoic acid [Venkatraj 2012]; 4-(2-aminoethoxy)-N-[3-chloro-2-ethoxy-5-(piperidin-1-yl)phenyl]-3,5-dimethylbenzamide [Venkatraj 2012]; 4-[(E)-(5-oxo-2-phenyl-1,3-oxazol-4(5H)-ylidene)methyl]benzenecarboximidamide [Venkatraj 2012]; 6-carbamimidoyl-N-(3,5-dimethoxyphenyl)-2-naphthamide [Venkatraj 2012]; 6-carbamimidoyl-N-phenyl-2-naphthamide [Venkatraj 2012]; 6-methoxy-N-(3'-(trifluoromethyl)biphenyl-4-yl)-2-naphthamide [Venkatraj 2012]; 6-methoxy-N-(3'-(trifluoromethyl)biphenyl-4-yl)naphthalene-2-sulfonamide [Venkatraj 2012]; 6-methoxy-N-(3'-methoxybiphenyl-4-yl)-2-naphthamide [Venkatraj 2012]; 6-methoxy-N-(3'-nitrobiphenyl-4-yl)-2-naphthamide [Venkatraj 2012]; bis[(phenylamino)acetyl] [2-(4-carbamimidamidophenyl)-1-[(methoxycarbonyl)amino]ethyl]phosphonate [Venkatraj 2012]; diphenyl [2-(4-carbamimidamidophenyl)-1-[(methoxycarbonyl)amino]ethyl]phosphonate [Venkatraj 2012]; ethyl 4-(3-carbamimidoyl-N-[[2,4,6-tri(propan-2-yl)phenyl]sulfonyl]-L-phenylalanyl)piperazine-1-carboxylate [Venkatraj 2012]; methyl 4'-(6-carbamoyl-2-naphthamido)biphenyl-3-carboxylate [Venkatraj 2012]; methyl 4'-(6-methoxy-2-naphthamido)biphenyl-3-carboxylate [Venkatraj 2012]; methyl 4'-(6-methoxynaphthalene-2-sulfonamido)biphenyl-3-carboxylate [Venkatraj 2012]; synthesis and evaluation of a series of naphthamide and naphthalene sulfonamides as enzyme inhibitors containing non-basic groups as substitute for amidine or guanidine groups, overview [Venkatraj 2012]; N-(4-(aminomethyl)phenyl)-6-carbamimidoyl-2-naphthamide trifluoro acetate [Venkatraj 2012]; N-(benzylsulfonyl)-D-seryl-N-(4-carbamimidoylbenzyl)-L-alaninamide [Venkatraj 2012]; N2-(2,4'-dimethoxybiphenyl-4-yl)naphthalene-2,6-dicarboxamide [Venkatraj 2012]; N2-(3'-(trifluoromethyl)biphenyl-4-yl)naphthalene-2,6-dicarboxamide [Venkatraj 2012]; N2-(3'-methoxybiphenyl-4-yl)naphthalene-2,6-dicarboxamide [Venkatraj 2012]; plasminogen activator inhibitor-1 (PAI-1, the recombinant chimeric t-PA/b-PA mutant enzyme is 44% less sensitive compared to wild-type tissue plasminogen activator, t-PA) [Kazemali 2014]
Inhibitors (-) in Homo sapiens: plasminogen activator inhibitor-1 (PAI) [Mahboudi 2013]; no inhibition of cleavage of the N-methyl-D-aspartate receptor NR2B domain by alpha2-antiplasmin, but by a commercial tissue plasminogen activator inhibitor [Ng 2012]; PAI-1 inhibitor [Kim 2012]; screening of a peptide aldehyde library against tPA, inhibitory potencies of compounds at 0.01 mM, analysis of effects of different amino acids on positions P4, P3, P2, and P1, overview [Li 2019]; plasminogen activator inhibitor-1 PAI-1, endogenous PAI-1 inactivates the enzyme. Physiologically, PAI-1 inhibits plasminogen activators rapidly and irreversibly, PAI-1 inhibitory mechanism. Analysis of the overall structure of tPA-PAI-1 Michaelis complex, structure-function relationship, overview. The PAI-1 reactive center loop adopts a unique kinked conformation, and on the tPA side, the S2 and S1beta pockets open up to accommodate PAI-1. The deterined crystal structure provides detailed interactions between tPA 37- and 60-loops with PAI-1, overview Comparison to urokinase-type plasminogen activator (uPA, EC 3.4.21.73) structure with bound plasminogen activator inhibitor-1. As a result of the complex formation, an interface of 1202 A2 (solvent-inaccessible area) between PAI-1 and tPA-SPD is formed, which is higher than that of the uPA-SPDx02PAI-1 complex (1058 A2). Of the total area of PAI-1, 8% is involved in interacting with tPA, whereas for uPA, only 6.9% is at the interface. As a protease inhibitor, PAI-1 is very specific to tPA and uPA. Analysis of PAI-1 mutant 14-1B (N150H/K154T/Q319L/M354I) [Gong 2015]; Chi-tPA 1 (specific aptamers are designed using SELEX method, possesses high affinity for the chimeric mutant enzyme) [Nabiabad 2018]; Chi-tPA 2 (specific aptamers are designed using SELEX method, possesses good affinity for the chimeric mutant enzyme) [Nabiabad 2018]; Chi-tPA 3 (specific aptamers are designed using SELEX method, possesses good affinity for the chimeric mutant enzyme) [Nabiabad 2018]; Chi-tPA 4 (specific aptamers are designed using SELEX method, possesses good affinity for the chimeric mutant enzyme) [Nabiabad 2018]; Chi-tPA 5 (specific aptamers are designed using SELEX method, possesses good affinity for the chimeric mutant enzyme) [Nabiabad 2018]
Ki in Homo sapiens: 0.0049 mM for ethyl 4-(3-carbamimidoyl-N-[[2,4,6-tri(propan-2-yl)phenyl]sulfonyl]-L-phenylalanyl)piperazine-1-carboxylate (pH 7.4-8.3, 37°C) [Venkatraj 2012]; 0.0074 mM for N-(benzylsulfonyl)-D-seryl-N-(4-carbamimidoylbenzyl)-L-alaninamide (pH 7.4-8.3, 37°C) [Venkatraj 2012]; 0.0318 mM for 6-carbamimidoyl-N-phenyl-2-naphthamide (pH 7.4-8.3, 37°C) [Venkatraj 2012]; 0.0584 mM for N-(4-(aminomethyl)phenyl)-6-carbamimidoyl-2-naphthamide trifluoro acetate (pH 7.4-8.3, 37°C) [Venkatraj 2012]
IC50 in Homo sapiens: for xenon (although xenon at 25% (v/v) has no effect, xenon at higher concentrations of 37.5, 50 and 75% inhibit the catalytic efficiencies of human enzyme, IC50 is 34.85% (v/v)) [David 2010]; 0.0034 mM for N2-(3'-(trifluoromethyl)biphenyl-4-yl)naphthalene-2,6-dicarboxamide (pH 7.4-8.3, 37°C) [Venkatraj 2012]; 0.0036 mM for 4-(2-aminoethoxy)-N-[3-chloro-2-ethoxy-5-(piperidin-1-yl)phenyl]-3,5-dimethylbenzamide (pH 7.4-8.3, 37°C) [Venkatraj 2012]; 0.0039 mM for 2-([6-[(3'-carbamimidoylbiphenyl-3-yl)oxy]-3,5-difluoro-4-methylpyridin-2-yl]oxy)-4-(dimethylamino)benzoic acid (pH 7.4-8.3, 37°C) [Venkatraj 2012]; 0.0053 mM for 6-methoxy-N-(3'-(trifluoromethyl)biphenyl-4-yl)-2-naphthamide (pH 7.4-8.3, 37°C) [Venkatraj 2012]; 0.0057 mM for N2-(3'-methoxybiphenyl-4-yl)naphthalene-2,6-dicarboxamide (pH 7.4-8.3, 37°C) [Venkatraj 2012]; 0.0061 mM for bis[(phenylamino)acetyl] [2-(4-carbamimidamidophenyl)-1-[(methoxycarbonyl)amino]ethyl]phosphonate (pH 7.4-8.3, 37°C) [Venkatraj 2012]; 0.0084 mM for methyl 4'-(6-methoxy-2-naphthamido)biphenyl-3-carboxylate (pH 7.4-8.3, 37°C) [Venkatraj 2012]; 0.0086 mM for 6-methoxy-N-(3'-nitrobiphenyl-4-yl)-2-naphthamide (pH 7.4-8.3, 37°C) [Venkatraj 2012]; 0.0097 mM for N2-(2,4'-dimethoxybiphenyl-4-yl)naphthalene-2,6-dicarboxamide (pH 7.4-8.3, 37°C) [Venkatraj 2012]; 0.011 mM for methyl 4'-(6-carbamoyl-2-naphthamido)biphenyl-3-carboxylate (pH 7.4-8.3, 37°C) [Venkatraj 2012]; 0.013 mM for 6-methoxy-N-(3'-(trifluoromethyl)biphenyl-4-yl)naphthalene-2-sulfonamide (pH 7.4-8.3, 37°C) [Venkatraj 2012]; 0.021 mM for 6-methoxy-N-(3'-methoxybiphenyl-4-yl)-2-naphthamide (pH 7.4-8.3, 37°C) [Venkatraj 2012]; 0.022 mM for 2-[(6-[[3'-(aminomethyl)biphenyl-3-yl]oxy]-3,5-difluoropyridin-2-yl)oxy]-4-methylbenzoic acid (pH 7.4-8.3, 37°C) [Venkatraj 2012]; 0.023 mM for diphenyl [2-(4-carbamimidamidophenyl)-1-[(methoxycarbonyl)amino]ethyl]phosphonate (pH 7.4-8.3, 37°C) [Venkatraj 2012]; 0.026 mM for methyl 4'-(6-methoxynaphthalene-2-sulfonamido)biphenyl-3-carboxylate (pH 7.4-8.3, 37°C) [Venkatraj 2012]; 0.03 mM for 2-[(6-[[5-amino-3'-(aminomethyl)biphenyl-3-yl]oxy]-3,5-difluoropyridin-2-yl)oxy]-4-methylbenzoic acid (pH 7.4-8.3, 37°C) [Venkatraj 2012]; 0.062 mM for 6-carbamimidoyl-N-(3,5-dimethoxyphenyl)-2-naphthamide (pH 7.4-8.3, 37°C) [Venkatraj 2012]; 0.062 mM for N-(4-(aminomethyl)phenyl)-6-carbamimidoyl-2-naphthamide trifluoro acetate (pH 7.4-8.3, 37°C) [Venkatraj 2012]; 0.1 mM for 4-[(E)-(5-oxo-2-phenyl-1,3-oxazol-4(5H)-ylidene)methyl]benzenecarboximidamide (pH 7.4-8.3, 37°C) [Venkatraj 2012]

References:
[Loskutoff 1988] Loskutoff, D.J.; Schleef, R.R. Plasminogen activators and their inhibitors (1988), Methods Enzymol., 163, 293-302.
[Saksela 1988] Saksela, O.; Rifkin, D.B. Cell-associated plasminogen activation: regulation and physiological functions (1988), Annu. Rev. Cell Biol., 4, 93-126.
[Verheijen 1988] Verheijen, J.H. Tissue-type plasminogen activator and fast-acting plasminogen activator inhibitor in plasma (1988), Methods Enzymol., 163, 302-309.
[Gerard 1989] Gerard, R.D.; Meidell, R.S. Regulation of tissue plasminogen activator expression (1989), Annu. Rev. Physiol., 51, 245-262.
[Petersen 1988] Petersen, L.C.; Johannessen, M.; Foster, D.; Kumar, A.; Mulvihill, E. The effect of polymerised fibrin on the catalytic activities of one-chain tissue-type plasminogen activator as revealed by an analogue resistant to plasmin cleavage (1988), Biochim. Biophys. Acta, 952, 245-254.
[Saksela 1985] Saksela, O. Plasminogen activation and regulation of pericellular proteolysis (1985), Biochim. Biophys. Acta, 823, 35-65.
[Margossian 1993] Margossian, S.S.; Slayter, H.S.; Kaczmarek, E.; McDonagh, J. Physical characterization of recombinant tissue plasminogen activator (1993), Biochim. Biophys. Acta, 1163, 250-256.
[Liu 1993] Liu, J.N.; Gurewich, V. Substrate inhibition of fibrin-dependent plasminogen activation by tissue-type plasminogen activator (1993), J. Biol. Chem., 268, 12257-12259.
[Lomas 1993] Lomas, D.A.; Evans, D.L.; Upton, C.; McFadden, G.; Carrell, R.W. Inhibition of plasmin, urokinase, tissue plasminogen activator, and C1S by a myxoma virus serine proteinase inhibitor (1993), J. Biol. Chem., 268, 516-521.
[Sherman 1995] Sherman, P.M.; Lawrence, D.A.; Verhamme, I.M.; Paielli, D.; Shore, J.D.; Ginsburg, D. Identification of tissue-type plasminogen activator-specific plasminogen activator inhibitor-1 mutants. Evidence that second sites of interaction contribute to target specificity (1995), J. Biol. Chem., 270, 9301-9306.
[Madison 1995] Madison, E.L.; Coombs, G.S.; Corey, D.R. Substrate specificity of tissue type plasminogen activator. Characterization of the fibrin independent specificity of t-PA for plasminogen (1995), J. Biol. Chem., 270, 7558-7562.
[Hu 1994] Hu, C.K.; Kohnert, U.; Wilhelm, O.; Fischer, S.; Llinas, M. Tissue-type plasminogen activator domain-deletion mutant BM 06.022: modular stability, inhibitor binding, and activation cleavage (1994), Biochemistry, 33, 11760-11766.
[Hu 1996] Hu, C.K.; Kohnert, U.; Sturzebecher, J.; Fischer, S.; Llinas, M. Complexation of the tissue plasminogen activator protease with benzamidine-type inhibitors: interference by the kringle 2 module (1996), Biochemistry, 35, 3270-3276.
[Declerck 1992] Declerck, P.J.; De Mol, M.; Vaughan, D.E.; Collen, D. Identification of a conformationally distinct form of plasminogen activator inhibitor-1, acting as a noninhibitory substrate for tissue-type plasminogen activator (1992), J. Biol. Chem., 267, 11693-11696.
[Kaneko 1992] Kaneko, M.; Sakata, Y.; Matsuda, M.; Mimuro, J. Interactions between the finger and kringle-2 domains of tissue-type plasminogen activator and plasminogen activator inhibitor-1 (1992), J. Biochem., 111, 244-248.
[Itagaki 1991] Itagaki, Y.; Yasuda, H.; Morinaga, T.; Mitsuda, S.; Higashio, K. Purification and characterization of tissue plasminogen activator secreted by human embryonic lung diploid fibroblasts, IMR-90 cells [published erratum appears in Agric Biol Chem 1991 Jun;55(6):A10] (1991), Agric. Biol. Chem., 55, 1225-1232.
[Hofmann 1992] Hofmann, K.J.; Mayer, E.J.; Schultz, L.D.; Socher, S.H.; Reilley, C.F. Purification and characterization of recombinant rabbit plasminogen activator inhibitor-1 expressed in Saccharomyces cerevisiae (1992), Fibrinolysis, 6, 263-272.
[Johnsen 1998] Johnsen, L.B.; Ravn, P.; Berglund, L.; Petersen, T.E.; Rasmussen, L.K.; Heegaard, C.W.; Rasmussen, J.T.; Benfeldt, C.; Fedosov, S.N. A refined kinetic analysis of plasminogen activation by recombinant bovine tissue-type plasminogen activator indicates two interconvertible activator forms (1998), Biochemistry, 37, 12631-12639.
[Bode 1997] Bode, W.; Renatus, M. Tissue-type plasminogen activator: variants and crystal/solution structures demarcate structural determinants of function (1997), Curr. Opin. Struct. Biol., 7, 865-872.
[Ke 1997] Ke, S.H.; Tachias, K.; Lamba, D.; Bode, W.; Madison, E.L. Identification of a hydrophobic exosite on tissue type plasminogen activator that modulates specificity for plasminogen (1997), J. Biol. Chem., 272, 1811-1816.
[Renatus 1997] Renatus, M.; Bode, W.; Huber, R.; Sturzebecher, J.; Prasa, D.; Fischer, S.; Kohnert, U.; Stubbs, M.T. Structural mapping of the active site specificity determinants of human tissue-type plasminogen activator. Implications for the design of low molecular weight substrates and inhibitors (1997), J. Biol. Chem., 272, 21713-21719.
[Coombs 1998] Coombs, G.S.; Bergstrom, R.C.; Madison, E.L.; Corey, D.R. Directing sequence-specific proteolysis to new targets. The influence of loop size and target sequence on selective proteolysis by tissue-type plasminogen activator and urokinase-type plasminogen activator (1998), J. Biol. Chem., 273, 4323-4328.
[Sinniger 1999] Sinniger, V.; Merton, R.E.; Fabregas, P.; Felez, J.; Longstaff, C. Regulation of tissue plasminogen activator activity by cells. Domains responsible for binding and mechanism of stimulation (1999), J. Biol. Chem., 274, 12414-12422.
[Shim 2005] Shim, B.S.; Kang, B.H.; Hong, Y.K.; Kim, H.K.; Lee, I.H.; Lee, S.Y.; Lee, Y.J.; Lee, S.K.; Joe, Y.A. The kringle domain of tissue-type plasminogen activator inhibits in vivo tumor growth (2005), Biochem. Biophys. Res. Commun., 327, 1155-1162.
[Rolland 2006] Rolland, Y.; Demeule, M.; Beliveau, R. Melanotransferrin stimulates t-PA-dependent activation of plasminogen in endothelial cells leading to cell detachment (2006), Biochim. Biophys. Acta, 1763, 393-401.
[Diaz 2004] Diaz, V.M.; Hurtado, M.; Thomson, T.M.; Reventos, J.; Paciucci, R. Specific interaction of tissue-type plasminogen activator (t-PA) with annexin II on the membrane of pancreatic cancer cells activates plasminogen and promotes invasion in vitro (2004), Gut, 53, 993-1000.
[Komissarov 2004] Komissarov, A.A.; Declerck, P.J.; Shore, J.D. Protonation State of a Single Histidine Residue Contributes Significantly to the Kinetics of the Reaction of Plasminogen Activator Inhibitor-1 with Tissue-type Plasminogen Activator (2004), J. Biol. Chem., 279, 23007-23013.
[Ohnishi 2004] Ohnishi, J.; Yokota, J.; Rajapakse, R.G.S.C.; Ohnishi, E.; Kudo, T.; Wada, S.i.; Takahashi, T. Activity of an enzyme converting single-chain tissue-type plasminogen activator to the two-chain form in preovulatory human follicular fluid (2004), Mol. Reprod. Dev., 67, 178-185.
[Wu 2007] Wu, F.; Yu, J.; Li, R. Novel biomimetic affinity ligands for human tissue plasminogen activator (2007), Biochem. Biophys. Res. Commun., 355, 673-678.
[Liu 2006] Liu, H.; Zhou, X.; Zhang, Y. A comparative investigation on different refolding strategies of recombinant human tissue-type plasminogen activator derivative (2006), Biotechnol. Lett., 28, 457-463.
[Thelwell 2007] Thelwell, C.; Longstaff, C. The regulation by fibrinogen and fibrin of tissue plasminogen activator kinetics and inhibition by plasminogen activator inhibitor 1 (2007), J. Thromb. Haemost., 5, 804-811.
[Cacquevel 2007] Cacquevel, M.; Launay, S.; Castel, H.; Benchenane, K.; Cheenne, S.; Buee, L.; Moons, L.; Delacourte, A.; Carmeliet, P.; Vivien, D. Ageing and amyloid-beta peptide deposition contribute to an impaired brain tissue plasminogen activator activity by different mechanisms (2007), Neurobiol. Dis., 27, 164-173.
[Bu 2009] Bu, C.; Gao, L.; Xie, W.; Zhang, J.; He, Y.; Cai, G.; McCrae, K.R. beta2-glycoprotein i is a cofactor for tissue plasminogen activator-mediated plasminogen activation (2009), Arthritis Rheum., 60, 559-568.
[Suzuki 2009] Suzuki, Y.; Mogami, H.; Ihara, H.; Urano, T. Unique secretory dynamics of tissue plasminogen activator and its modulation by plasminogen activator inhibitor-1 in vascular endothelial cells (2009), Blood, 113, 470-478.
[Wiegler 2008] Wiegler, K.; Bonny, C.; Coquoz, D.; Hirt, L. The JNK inhibitor XG-102 protects from ischemic damage with delayed intravenous administration also in the presence of recombinant tissue plasminogen activator (2008), Cerebrovasc. Dis., 26, 360-366.
[Adibhatla 2008] Adibhatla, R.M.; Hatcher, J.F. Tissue plasminogen activator (tPA) and matrix metalloproteinases in the pathogenesis of stroke: therapeutic strategies (2008), CNS Neurol. Disord. Drug Targets, 7, 243-253.
[Giannarelli 2008] Giannarelli, C.; Virdis, A.; De Negri, F.; Duranti, E.; Magagna, A.; Ghiadoni, L.; Salvetti, A.; Taddei, S. Tissue-type plasminogen activator release in healthy subjects and hypertensive patients: relationship with beta-adrenergic receptors and the nitric oxide pathway (2008), Hypertension, 52, 314-321.
[Hu 2008] Hu, K.; Lin, L.; Tan, X.; Yang, J.; Bu, G.; Mars, W.M.; Liu, Y. tPA protects renal interstitial fibroblasts and myofibroblasts from apoptosis (2008), J. Am. Soc. Nephrol., 19, 503-514.
[Robb 2009] Robb, A.O.; Mills, N.L.; Din, J.N.; Cameron, S.; Ludlam, C.A.; Newby, D.E.; Denison, F.C. Acute endothelial tissue plasminogen activator release in pregnancy (2009), J. Thromb. Haemost., 7, 138-142.
[Hou 2009] Hou, S.J.; Yen, F.C.; Tsai, S.J. Is dysfunction of the tissue plasminogen activator (tPA)-plasmin pathway a link between major depression and cardiovascular disease? (2009), Med. Hypotheses, 72, 166-168.
[Marder 2008] Marder, V.J. Pre-clinical studies of plasmin: superior benefit-to-risk ratio of plasmin compared to tissue plasminogen activator (2008), Thromb. Res., 122 Suppl 3, S9-S15.
[David 2010] David, H.N.; Haelewyn, B.; Risso, J.J.; Colloch, N.; Abraini, J.H. Xenon is an inhibitor of tissue-plasminogen activator: adverse and beneficial effects in a rat model of thromboembolic stroke (2010), J. Cereb. Blood Flow Metab., 30, 718-728.
[Woernle 2009] Woernle, M.; Roeder, M.; Sauter, M.; Merkle, M.; Ribeiro, A. Effect of dsRNA on mesangial cell synthesis of plasminogen activator inhibitor type 1 and tissue plasminogen activator (2009), Nephron Exp. Nephrol., 113, 57-65.
[Sereda 2011] Sereda, M.J.; Bradding, P.; Vial, C. Adenosine potentiates human lung mast cell tissue plasminogen activator activity (2011), J. Immunol., 186, 1209-1217.
[Luo 2011] Luo, X.G.; Tian, W.J.; Ni, M.; Jing, X.L.; Lv, L.H.; Wang, N.; Jiang, Y.; Zhang, T.C. Soluble expression of active recombinant human tissue plasminogen activator derivative (K2S) in Escherichia coli (2011), Pharm. Biol., 49, 653-657.
[Kang 2011] Kang, S.; Ajjappala, H.; Seo, H.; Sim, J.; Yoon, S.; Koo, B.; Kim, Y.; Lee, S.; Hahn, B. Expression of the human tissue-plasminogen activator in hairy roots of oriental melon (Cucumis melo) (2011), Plant Mol. Biol. Rep., 29, 919-926.
[Venkatraj 2012] Venkatraj, M.; Messagie, J.; Joossens, J.; Lambeir, A.M.; Haemers, A.; Van der Veken, P.; Augustyns, K. Synthesis and evaluation of non-basic inhibitors of urokinase-type plasminogen activator (uPA) (2012), Bioorg. Med. Chem., 20, 1557-1568.
[Kazemali 2014] Kazemali, M.; Majidzadeh-A, K.; Sardari, S.; Saadatirad, A.H.; Khalaj, V.; Zarei, N.; Barkhordari, F.; Adeli, A.; Mahboudi, F. Design of a novel chimeric tissue plasminogen activator with favorable Vampire bat plasminogen activator properties (2014), Enzyme Microb. Technol., 67, 82-86.
[Mahboudi 2013] Mahboudi, F.; Barkhordari, F.; Godarzi, R.M.; Enayati, S.; Davami, F. A fed-batch based cultivation mode in Escherichia coli results in improved specific activity of a novel chimeric-truncated form of tissue plasminogen activator (2013), J. Appl. Microbiol., 114, 364-372.
[Ng 2012] Ng, K.S.; Leung, H.W.; Wong, P.T.; Low, C.M. Cleavage of the NR2B subunit amino terminus of N-methyl-D-aspartate (NMDA) receptor by tissue plasminogen activator: identification of the cleavage site and characterization of ifenprodil and glycine affinities on truncated NMDA receptor (2012), J. Biol. Chem., 287, 25520-25529.
[Kim 2012] Kim, S.; Sim, J.; Ajjappala, H.; Kim, Y.; Hahn, B. Expression and large-scale production of the biochemically active human tissue-plasminogen activator in hairy roots of Oriental melon (Cucumis melo) (2012), J. Biosci. Bioeng., 113, 106-111.
[Li 2019] Li, C.Y.; de Veer, S.J.; Law, R.H.P.; Whisstock, J.C.; Craik, D.J.; Swedberg, J.E. Characterising the subsite specificity of urokinase-type plasminogen activator and tissue-type plasminogen activator using a sequence-defined peptide aldehyde library (2019), ChemBioChem, 20, 46-50 .
[Heid 2017] Heid, S.; Unterweger, H.; Tietze, R.; Friedrich, R.; Weigel, B.; Cicha, I.; Eberbeck, D.; Boccaccini, A.; Alexiou, C.; Lyer, S. Synthesis and characterization of tissue plasminogen activator - functionalized superparamagnetic iron oxide nanoparticles for targeted fibrin clot dissolution (2017), Int. J. Mol. Sci., 18, E1837 .
[Gong 2015] Gong, L.; Liu, M.; Zeng, T.; Shi, X.; Yuan, C.; Andreasen, P.A.; Huang, M. Crystal structure of the Michaelis complex between tissue-type plasminogen activator and plasminogen activators inhibitor-1 (2015), J. Biol. Chem., 290, 25795-25804 .
[Nabiabad 2018] Nabiabad, H.S.; Piri, K.; Amini, M. Expression of active chimeric-tissue plasminogen activator in tobacco hairy roots, identification of a DNA aptamer and purification by aptamer functionalized-MWCNTs chromatography (2018), Protein Expr. Purif., 152, 137-145 .